Pathway figure: Summary of epigenetic and gene expression differences in the insulin and PI signaling pathways
Paper: Maternal and Post-Weaning High-Fat Diets Produce Distinct DNA Methylation Patterns in Hepatic Metabolic Pathways within Specific Genomic Contexts. Laura Moody, et al. Int J Mol Sci. 2019 Jul;20(13):3229. PMC6651091, F4

Caption: Summary of epigenetic and gene expression differences in the insulin and PI signaling pathways. Genes in each pathway are boxed and filled with two colors. The color in the left side of the box indicates methylation levels, while the color in the right side of the box denotes gene expression levels. White color signifies no change, blue color signifies higher methylation or expression in MHF animals, and red signifies higher methylation or expression in PHF animals. Yellow and purple boxes represent metabolic functions. A solid line represents a direct relationship, a dashed line represents a multi-step process, and compounds with no outline are other important signaling molecules.
